# GCN4 regulon (part 7 of 13)

Organism: Saccharomyces cerevisiae S288c
Source: YEASTRACT+
Targets: 6617 genes: 1210 with DNA binding evidence, 6584 with expression evidence, 1177 with both
Sign: positive means that the factor raises the gene's expression

URK1, PHO91, YNR014W, SMM1, YNR021W, SEC12, BUD17, PPG1, DBP6, ZRG17, COQ2, MVD1, AGA1, TRM112, YNR048W, POP2, HOL1, BIO5, BIO4, BIO3, MNT4, FRE4, PUL3, YNR065C, AAD15,
BDS1, ENB1, FRE7, SPT20, PSF3, CTR9, NOP8, BSC6, PFK27, GAS4, ALR1, YGK3, RPL25, TRM13, TRM11, YOL118C, MSN1, PAP2, SKM1, MSB4, ZEO1, WSC3, WRS1, YPQ1, MSH2,
REX4, BRX1, MDM20, THP1, APM4, PRS5, GPM3, SPE2, NOP12, RPS15, RPP2A, YOL036W, YOL029C, YAP7, TSR4, DIS3, TAT2, ESC8, CMK2, IRC10, YOL014W, PLB3, RCL1, CSI2, TOP1,
PHO80, YSP3, UTP23, TSR3, TIR2, YOR012W, ROD1, HST3, BUB3, EXO1, HIR2, WHI2, SLD7, RPL3, YNG1, ALG8, GYP1, SKI7, BUD21, ATX2, DIA2, OST3, YVC1, TMA46, CMR2,
ARF3, RKI1, RPS7A, NUP1, CRC1, RAS1, PIN2, RGS2, LEU9, INP53, TFC7, RPO31, RIO1, RGA1, AFI1, ORT1, EFT1, SIA1, RUP1, THI80, ELG1, SMP3, PDR5, SLP1, GLN4,
MED4, SYC1, FYV12, MSB1, MRM1, DED1, GEP3, NOC2, RET1, PTP2, STE4, SAS5, STE13, ODC2, RPB8, ISU2, MKK1, KIN4, RPL33B, DFR1, MET7, SSP2, PUS7, ENV9, SRL1,
NAT5, GCD1, PAC1, VPH1, YTM1, TPO4, CAF20, RRP36, YPK9, RRS1, UAF30, BUD7, RAX1, CPA1, RRG7, MCH5, SLY41, NOP58, DGK1, COT1, FAA1, GNT1, LDB19, FRT1, SCD5,
MIP1, TEA1, RPA43, RPA190, YOR343C, REV1, PUT4, CIN1, MEK1, SOG2, GDS1, VTS1, PDE2, PRT1, PIP2, YOR365C, RAD17, RPS12, MRS6, GDH1, YOR376W, ATF1, AMF1, RDR1, FRE3,
FIT2, FIT3, FRE5, YOR385W, YOR389W, FEX1, FEX2, YPL277C, SAM3, PBI1, KEL3, APM1, THI21, HFI1, RPL36B, GAL4, YPL247C, YPL245W, HUT1, SRP68, YAR1, NSL1, CET1, ALG5, NEW1,
MMT2, FLC1, RPL1A, BMS1, YPL216W, PUS1, NIP7, TYW1, HRR25, ETL1, PRM3, RTT10, TRE1, MEX67, SVS1, YPL162C, BEM4, CDC60, PRM4, KIP2, PPT2, NOP53, POC4, RPL33A, MKK2,
RPL5, TBF1, NAN1, BEM3, YPL108W, SYH1, FMP30, EEB1, NOG1, PDR12, LCL1, LGE1, KTR6, DIG1, NOP4, MRX11, YPL039W, MET31, YFS1, TRM44, SMA1, YPL025C, RMI1, MET12, SWI1,
RRP12, TAF3, TFC8, HAT1, YPR003C, SUT2, RPA135, TIF6, DSS4, MCM4, YME1, YPR027C, APL4, CSR2, HTS1, ARP7, THP3, MCM16, TAH18, MAK3, SMK1, SEC8, BRR1, ARO7, JID1,
YPR064W, ROX1, UBA3, MED1, YPR071W, TKL1, YPR078C, MRL1, ASA1, SNT309, FHL1, COG4, RPC40, MRD1, PIS1, ALE2, CLB2, THI22, AXL1, ANT1, RRP9, KAR3, NOC4, SUE1, URN1,
MAY24, KRE6, SGV1, TIF3, MET16, NUT2, JIP5, BSP1, CSA1, DPB2, PZF1, SKI3, RPC82, YPR195C, YPR196W, SGE1, ARR2, ARR3, BIO6, CNE1, SPC72, BOL3, PTA1, CDC24, CLN3,
RBG1, PRP45, GIP4, MYO4, FRT2, MAK16, LTE1, PMT2, FUN26, ATS1, FUN30, NTG1, SYN8, CYS3, SWC3, NUP60, SWD1, BUD14, DFP1, YAT1, SEA4, RTG3, BRN1, MRX3, RPL32,
AVT5, RPL23A, BOI1, CDC27, ALG3, YBL081W, NUP170, ILS1, AAR2, RPS8A, YBL071C, AST1, SKT5, YEL1, YBL055C, PIN4, ECM13, FUI1, ERD2, URA7, POL12, STU1, HEK2, SHE1, YBL028C,
RRN10, NCL1, HAP3, RFT1, ACH1, RRN6, SCT1, PDR3, UTP20, HTB2, RER2, COQ1, GPI18, DSF2, MNN2, CPP1, KAP104, GAL1, FUR4, CHS3, CDS1, RKM3, RPL4A, YBR032W, HMT1,
FAT1, CST26, GIP1, RPS11B, PRP6, TRM7, NRG2, PFF1, SLM4, RPG1, TEC1, MIS1, AAC3, TOK1, DPB11, ARG3, TRL1, ICS3, NET1, UTP18, DLS1, LAS21, BNA3, BIT61, ZAP1,
IRC8, MTR4, TAD2, HCA4, NFT1, YKR104W, SDC25, CSH1, ADF1, ENA6, YER145C-A, YMR008C-A, YIL082W

RNA-seq analysis - WT vs TF Deletion (indirect evidence; Walvekar 2018, PMID 30354837). Strain CEN.PK. Condition: Cells were grown in MM (0.17% yeast nitrogen base without amino acids, 0.5% ammonium sulfate, and 2% lactate) suplemmented with 2 mM methionine. Transcription factor gene deletion. Genes negatively regulated (1738):
TIM12, PHO3, YBR096W, YMC2, VID24, IML3, ALG1, CYC8, RAD16, TFC1, SHE3, CCZ1, HSL7, BMT2, MAK5, TBS1, SPP381, RIB7, RPB5, SLI15, TOS1, EXO5, UBS1, POP7, SMY2,
SWD3, DTR1, SMP1, YPC1, YBR184W, RPL21A, RIM2, TAF5, MCM7, ERV15, AME1, YBR220C, PCS60, SLX1, AAG1, ERT1, ENP1, DUT1, TRS20, YPT10, REI1, EFM2, YBR292C, VBA2, MAL31,
YBR300C, SPB1, SRO9, GFD2, RRP7, BIK1, HBN1, FRM2, YCL021W-A, GBP2, SGF29, LDB16, CIT2, YCR006C, SAT4, RBP95, PET18, YCR023C, YCR025C, RHB1, FEN2, RPS14A, SNT1, ELO2, RRP43,
YCR043C, PER1, RRT12, BUD23, ARE1, CTR86, PWP2, YIH1, BUD31, HCM1, RSA4, SSK22, YCR087C-A, FIG2, MSH3, CDC50, GIT1, EMA35, YPD1, BRE4, SSB1, GCS1, TIM22, NOP6, YDL211C,
NHP2, HEM3, ACK1, RBS1, YDL186W, YDL177C, GID12, AIR2, UGA3, NRP1, CDC9, SAS10, RPC53, NOP14, LDB17, BPL1, RGT2, SRF1, RPP1B, YDL129W, PCL2, UBP1, HEM25, NUP84, TRM3,
RRP42, YDL109C, PMT1, RPS16B, RPP1A, THI3, MRK1, VAM6, RPL31A, BRE1, AHK1, SYO1, TSR1, RAD59, SLC1, LHP1, NAT1, PRM7, BSC1, PUS9, GPR1, DBP10, PRP9, NOP1, SLX5,
YDL012C, RAD57, SOK1, GAL3, YDR010C, RPL4B, DAS2, FAL1, RPS11A, NSI1, KRS1, ENA1, RSM10, YDR042C, NRG1, RPC11, VMS1, MAK21, LCB2, RPS13, IPT1, SNF11, RAD55, PDC2, STN1,
RRP8, RRP1, RLI1, DNF2, GIS1, GRX3, ARX1, STE5, YDR109C, FOB1, VBA4, TRM1, HPR1, SAN1, MKC7, EKI1, CTH1, GIR2, RPA14, YDR157W, ACL4, TRM82, HMO1, NVJ3, ATC1,
UPS3, REF2, RKM2, EBS1, MSS4, YDR209C, GCD6, UPC2, PCF11, PRP42, YDR239C, SNU56, PRP28, PEX5, MNN10, YDR249C, PAM1, RKM4, EXG2, AKR1, HEL2, MSW1, DON1, MTH1, RRP45,
NSE3, HDA2, BFR2, PRO1, CFT1, RSC3, GIC2, TFB1, HIM1, MCM21, ASP1, UTP4, YSP2, RQC1, MRX8, FCF1, HXT3, PAL1, YPS7, ATP22, SBE2, EAF1, BCP1, CDC40, ESF1,
DXO1, CTS2, RGA2, ARO10, RPP2B, EFT2, CIN10, SAC7, IAT4, SXM1, UTP5, URH1, DIT2, DIT1, RPB7, TRS120, ADE8, SIZ1, STE14, RRP17, ERD1, YDR415C, SYF1, RPL12B, RAD30,
GPI19, THI74, YDR444W, RPS17B, ADA2, UTP6, PFA5, RMT2, RPL27B, SNM1, SLD5, PUF6, ITR1, RPL37B, PLM2, GIN4, GNP1, YDR514C, EMI2, EUG1, URC2, SPS2, AGE1, RBA50, APA2,
FIT1, PAD1, FDC1, YDR541C, PAU10, RMD6, DLD3, CAN1, PCM1, POL5, TCA17, GTA1, UTR2, ANP1, MCM3, BUD16, YEL028W, SNU13, YEL025C, YEL023C, GEA2, URA3, PXP1, MMS21, EAF5,
NPP2, EDC3, YND1, NUG1, BIM1, ISC1, YAT2, YER034W, ARB1, KRE29, GLN3, ACA1, SPO73, SAP1, TPA1, JHD1, HIS1, RRT13, MOT2, YER076C, MRX1, UTP7, GET2, ILV1, PTC2,
UBP9, RPS8B, NUP157, FLO8, KAP123, SWI4, TMN3, BOI2, SPR6, SHO1, NSA2, LCP5, SAK1, COM2, RPS26B, PMD1, YER137C, EMP65, FTR1, SPT15, MYG1, COG3, CCA1, RAD3, RAD24,
GRX4, ECM32, ISC10, YER186C, YER188W, AAD6, AGP3, AQY3, DAK2, ZNF1, YFL051C, ALR2, RGD2, SEC53, MOB2, MIL1, RIM15, HAC1, STE2, EPL1, BUD27, PAU5, WWM1, DEG1, NIC96,
SAD1, GCN20, IOC3, YFR018C, ROG3, ULI1, CDC14, PTR3, MET10, SMC2, RRT5, PHO4, IRC5, RMD8, IRC7, YFR057W, ADH4, ZRT1, HFM1, ZIP2, BRR6, RAI1, KAP114, YGL230C, SAP4,
VRG4, SDT1, EDC1, KIP3, CLG1, SKI8, NCS6, KEX1, MCM6, DSD1, GCN1, HOS2, IME4, ROK1, SPO74, SUA5, PMR1, CUP2, CDC43, LYS5, NUT1, RPL9A, ROG1, YGL140C, RPL1B,
PCL10, SCS3, MON1, RPS2, PRP43, YGL114W, SLD3, NSA1, CUE3, RPL28, YGK1, LSG1, SRM1, NUP145, YGL088W, MAD1, LCL3, DBP3, HNM1, AFT1, RPB9, NPY1, PUS2, ERV14, TYW3,
TIF4632, RIM8, DST1, YGL039W, MIG1, RPL24A, STT3, KAP122, ERG4, PMA1, ERG26, CUL3, PEX31, MSB2, EAT1, MTL1, THG1, POP6, IMO32, YGR035C, CAX4, YGR039W, KSS1, SCM4, YGR050C,
YGR054W, RSC1, LST7, VHT1, ART5, UPF3, PRP38, PAC10, YGR079W, SLX9, GCD2, NNF2, UTP22, DRN1, TPC1, ASK10, NOP7, DAM1, YGR117C, NUP57, COG2, PPT1, VSB1, UTP8, CAF130,
CBF2, ENP2, RPL24B, RSR1, YGR153W, GTO1, PTI1, MTR3, NSR1, RTS3, TIF4631, TRS65, PEX35, PSD2, RBG2, ATF2, TYS1, CRH1, HIP1, SNG1, YPP1, ELP2, YCH1, ADE3, SER2,
YGR210C, GPI1, DIE2, SDA1, NOP19, GCN5, APL6, MES1, YGR266W, PXR1, UPA1, BIO2, MAL13, YHL042W, ARN1, EFM1, MUP3, RPL8A, OCA5, RIM101, YHL026C, NPR3, OPI1, DUR3, RPS20,
PRS3, STE20, SHU1, LAG1, TCD1, STP2, RPL27A, SPO13, YHR020W, RPS27B, YHR022C, MYO1, VMA16, SLT2, RRM3, ERC1, BRL1, BCD1, SRB2, NCP1, INM1, YHK8, FSH1, SMF2, CIC1,
RSC30, MED6, RPP1, SSZ1, RRP3, SSF1, DYS1, RRP4, TRM5, ERG7, NMD2, YHR078W, STE12, IPI1, GAR1, SFB3, DMA1, NDT80, YHR131C, NSG1, WSS1, ARO9, RPL42B, CHS7, DCD1,
IMP3, SKG6, RTT107, KEL1, MPC2, PRP8, THP2, DBP8, NMD3, ROF1, STB5, GND1, PTH1, UTP9, RIX1, AIM46, PPX1, YHR213W, YHR214W, SOA1, NIT1, BNR1, PAN6, NDC80, AXL2,
RPL16A, ASG1, MET18, SIM1, POG1, QDR2, QDR1, RHO3, PRM5, POR2, HPM1, YIL108W, SHQ1, DPH1, BMT5, PRK1, YIL092W, UTP25, ICE2, YIL089W, KTR7, YIL059C, BAR1, YIL012W, SQT1,
GAT4, YAP5, DAL81, DAL4, DAL2, DCG1, DAL7, DAL3, NRE1, HXT8, YJL213W, CBP1, ECM25, PHO90, ELO1, YJL193W, SOP4, RPS22A, RPL39, SWE1, MNN5, MNN11, RPL17B, SWI3, TOH1,
ASG7, SET2, HAL5, CIS3, FAR1, RPA34, LCB3, MRS3, YJL118W, GZF3, UTP10, PRM10, IME2, SET4, LSB6, CHS6, SAP185, RRN7, RPC17, NOP9, YJL007C, AVT1, MPP10, MRX12, SAG1,
POL31, MET3, GPI14, RBH2, GEF1, URB2, NUP85, TAH11, CYC1, KCH1, YJR056C, APS2, MNN14, RPA12, FIP1, RPL43B, SFC1, JJJ3, ADO1, YMR1, TDA4, JHD2, RPS5, YJR124C, RSF2,
NMD5, TTI2, PMT4, DAL5, PGU1, YJR154W, MPH3, YKL222C, FRE2, COS9, URA1, SAC1, STE6, LOS1, DPH2, MTR2, SPE1, LOT5, PRS1, RPL17A, COY1, LST4, EBP2, TPK3, KDX1,
RPS27A, SRP102, RPC25, LTV1, RMA1, PMU1, PGM1, RRN3, VPH2, KTI12, SLD2, YKL102C, HSL1, MTC2, BUD2, CUE2, CAB3, RRP14, TEF4, SMY1, DHR2, AAN1, MUD2, STB6, OSI1,
YKL070W, NUP100, TMA19, OAR1, SFK1, AIM26, TTI1, IXR1, TCD2, URA6, CDC16, RAM2, HCS1, URB1, MRT4, LAC1, RPL14A, BYE1, AUR1, MET14, RSC4, TOF2, PRY2, YKR015C, HEL1,
IRS4, RQT4, DBP7, RPC37, GCN3, BCH2, SAP190, GMH1, CAF4, KAE1, UTH1, SHB17, YKR045C, TRK2, YSR3, RHO4, TRM2, UTP30, KTR2, LAS1, MET1, SIS2, TRZ1, RPF2, NUP133,
PRP16, OMA1, TGL4, PXL1, SRP40, PTR2, RPL40B, UBP11, BAS1, SKG1, SIR1, FLO10, VBA5, MHT1, GTT2, HSU1, JLP1, YLL056C, YCT1, AQY2, FRE6, LDB18, YBT1, FPS1, ENT4,
PRP19, GRC3, RIX7, IRC19, TPO1, ISA1, PAU17, SPA2, YEH1, SOF1, PSR1, DRS1, LMO1, NOC3, SSK1, RLP24, LOT6, YLR012C, PML1, POM34, YEH2, SDO1, IZH3, SED5, RSC58,
PAU23, NFG1, YLR046C, FCF2, SPT8, MNL2, REX2, FRS1, RPL22A, BMT6, RGR1, RFU1, BUD20, RPL10, EMP70, RAX2, SMC4, GEP5, IOC2, KIN2, CHA4, REA1, CCW12, HOG1, MSL5,
YLR122C, YLR125W, DIP2, ZRT2, PDC5, RKM5, NHA1, SLS1, DPH6, ACF2, RMP1, SPE4, STM1, RPS31, UPS2, CBF5, RFX1, YLR177W, YLR179C, SWI6, RPL37A, EMG1, SKG3, PWP1, NOP56,
HMX1, ENT2, CLB4, RSA3, UTP13, IFH1, UCC1, YLR225C, BUR2, ADY4, ARV1, GPN3, MAP1, YEF3, YLR255C, HAP1, LCB5, RED1, SMD2, DBP9, YSH1, RPS30A, GCD7, GSP1, STT4,
SPH1, CDC3, NKP2, EST2, BUD6, NMA1, REC102, JIP3, YLR334C, SGD1, RPP0, SPO77, FKS1, GAS2, RPL26A, RSC2, NMD4, GRX8, YLR365W, ELO3, STP3, SMC6, IKI3, CST9, VPS33,
AFG2, BDF1, DUS3, SFP1, DUS4, RPL31B, GAG1, UTP21, BER1, INA1, PUN1, YLR415C, VPS36, CRN1, SEN1, TSR2, DIF1, RPS1A, SIR3, ECM7, NGK1, RPL6B, FPR4, LEU3, SST2,
PDP3, ERO1, ERG13, YML119W, VAN1, TAF8, DAT1, BUL2, ZDS2, YML108W, PML39, URA5, CAC2, ARG81, YML096W, UTP14, RPM2, YML083C, YML082W, TDA9, DUS1, BET5, RPL6A, COG8, RPS1B,
OGG1, NTE1, SUR7, GAL80, PRP39, RRN11, YMD8, AMD1, NDC1, NSE5, UNG1, OST6, YML018C, PSP2, PPZ1, RAD33, TRM12, CDC5, ADI1, ANY1, HXT2, SEC59, BUD22, MAC1, ARP9,
RCH1, IMP2, MSN2, ARG80, NUP116, ERB1, BUB2, AAC1, FET3, RNA14, RIM9, KAR5, MOT3, SDD2, CTF18, NAM7, NPL6, UTP15, LAF1, YPK2, SPC24, RPL15B, YMR122C, PKR1, ECM16,
POM152, RRB1, JLP2, ERG29, RPS16A, NDE1, SWP1, NUP53, PAH1, MME1, MLH1, HOT1, MMT1, SPT21, RTP1, GYL1, RPL36A, ICY1, CIK1, ERG2, ERG12, YMR209C, MGL2, DML1, EFR3,
CEF1, SCJ1, SKY1, GUA1, ERG8, FMP42, UBP8, RRP5, PEP5, FUS2, RNA1, RNT1, CUS1, ZRC1, RKR1, MLO1, TRM732, YMR265C, RSN1, TMA23, RRN9, SCS7, ZDS1, RCE1, BUL1,
FCP1, CAT8, GPI12, AEP2, NGL2, HSH155, HAS1, LCB1, ADE4, ATM1, SCW10, FKS3, PSE1, NIP1, UPA2, TGL3, DIA1, ADH6, FET4, YMR320W, PFA3, KRE1, ABH1, PHA2, EMW1,
SKP2, KRI1, RPS19B, RPL18B, TOS6, TRF5, CLA4, RIM21, MSB3, MID1, RFC3, WSC2, POP3, PRM1, CAF120, MET2, TOF1, BSC4, LYP1, FOL1, RTC4, RPA49, KEX2, SIN4, BNI4,
PDR16, ELA1, JJJ1, CNM67, SQS1, POP1, MER1, SPS18, PSY2, YNL193W, CHS1, DUG3, YNL190W, SWT21, UBP10, IPI3, RPS3, PSD1, SKO1, RIA1, CBK1, PGA1, YCK2, GIM3, INN1,
MPF1, MEP2, AAH1, KRE33, NRK1, TEP1, ESBP6, NAF1, NCS2, DBP2, CYB5, NOP15, YNL108C, INP52, MET4, POL1, RPS7B, YNL095C, RHO2, TCB2, MKS1, IMP4, MLF3, MSK1, RNH201,
MTQ1, GCD10, NOP2, ARP5, MSG5, SFB2, SLM2, YNL046W, YNL033W, KTR5, CRZ1, EFM6, FAP1, RCM1, HDA1, ARK1, YNL019C, YNL017C, YNL011C, PET8, RLP7, DOM34, VPS27, NRM1, PRP2,
URK1, PHO91, YNR014W, SMM1, YNR021W, SEC12, BUD17, PPG1, DBP6, ZRG17, COQ2, MVD1, AGA1, TRM112, YNR048W, POP2, HOL1, BIO5, BIO4, BIO3, MNT4, FRE4, PUL3, YNR065C, AAD15,
BDS1, ENB1, FRE7, SPT20, PSF3, CTR9, NOP8, BSC6, PFK27, GAS4, ALR1, YGK3, RPL25, TRM13, TRM11, YOL118C, MSN1, PAP2, SKM1, MSB4, ZEO1, WSC3, WRS1, YPQ1, MSH2,
REX4, BRX1, MDM20, THP1, APM4, PRS5, GPM3, SPE2, NOP12, RPS15, RPP2A, YOL036W, YOL029C, YAP7, TSR4, DIS3, TAT2, ESC8, CMK2, IRC10, YOL014W, PLB3, RCL1, CSI2, TOP1,
PHO80, YSP3, UTP23, TSR3, TIR2, YOR012W, ROD1, HST3, BUB3, EXO1, HIR2, WHI2, SLD7, RPL3, YNG1, ALG8, GYP1, SKI7, BUD21, ATX2, DIA2, OST3, YVC1, TMA46, CMR2,
ARF3, RKI1, RPS7A, NUP1, CRC1, RAS1, PIN2, RGS2, LEU9, INP53, TFC7, RPO31, RIO1, RGA1, AFI1, ORT1, EFT1, SIA1, RUP1, THI80, ELG1, SMP3, PDR5, SLP1, GLN4,
MED4, SYC1, FYV12, MSB1, MRM1, DED1, GEP3, NOC2, RET1, PTP2, STE4, SAS5, STE13, ODC2, RPB8, ISU2, MKK1, KIN4, RPL33B, DFR1, MET7, SSP2, PUS7, ENV9, SRL1,
NAT5, GCD1, PAC1, VPH1, YTM1, TPO4, CAF20, RRP36, YPK9, RRS1, UAF30, BUD7, RAX1, CPA1, RRG7, MCH5, SLY41, NOP58, DGK1, COT1, FAA1, GNT1, LDB19, FRT1, SCD5,
MIP1, TEA1, RPA43, RPA190, YOR343C, REV1, PUT4, CIN1, MEK1, SOG2, GDS1, VTS1, PDE2, PRT1, PIP2, YOR365C, RAD17, RPS12, MRS6, GDH1, YOR376W, ATF1, AMF1, RDR1, FRE3,
FIT2, FIT3, FRE5, YOR385W, YOR389W, FEX1, FEX2, YPL277C, SAM3, PBI1, KEL3, APM1, THI21, HFI1, RPL36B, GAL4, YPL247C, YPL245W, HUT1, SRP68, YAR1, NSL1, CET1, ALG5, NEW1,
MMT2, FLC1, RPL1A, BMS1, YPL216W, PUS1, NIP7, TYW1, HRR25, ETL1, PRM3, RTT10, TRE1, MEX67, SVS1, YPL162C, BEM4, CDC60, PRM4, KIP2, PPT2, NOP53, POC4, RPL33A, MKK2,
RPL5, TBF1, NAN1, BEM3, YPL108W, SYH1, FMP30, EEB1, NOG1, PDR12, LCL1, LGE1, KTR6, DIG1, NOP4, MRX11, YPL039W, MET31, YFS1, TRM44, SMA1, YPL025C, RMI1, MET12, SWI1,
RRP12, TAF3, TFC8, HAT1, YPR003C, SUT2, RPA135, TIF6, DSS4, MCM4, YME1, YPR027C, APL4, CSR2, HTS1, ARP7, THP3, MCM16, TAH18, MAK3, SMK1, SEC8, BRR1, ARO7, JID1,
YPR064W, ROX1, UBA3, MED1, YPR071W, TKL1, YPR078C, MRL1, ASA1, SNT309, FHL1, COG4, RPC40, MRD1, PIS1, ALE2, CLB2, THI22, AXL1, ANT1, RRP9, KAR3, NOC4, SUE1, URN1,
MAY24, KRE6, SGV1, TIF3, MET16, NUT2, JIP5, BSP1, CSA1, DPB2, PZF1, SKI3, RPC82, YPR195C, YPR196W, SGE1, ARR2, ARR3, BIO6, CNE1, SPC72, BOL3, PTA1, CDC24, CLN3,
RBG1, PRP45, GIP4, MYO4, FRT2, MAK16, LTE1, PMT2, FUN26, ATS1, FUN30, NTG1, SYN8, CYS3, SWC3, NUP60, SWD1, BUD14, DFP1, YAT1, SEA4, RTG3, BRN1, MRX3, RPL32,
AVT5, RPL23A, BOI1, CDC27, ALG3, YBL081W, NUP170, ILS1, AAR2, RPS8A, YBL071C, AST1, SKT5, YEL1, YBL055C, PIN4, ECM13, FUI1, ERD2, URA7, POL12, STU1, HEK2, SHE1, YBL028C,
RRN10, NCL1, HAP3, RFT1, ACH1, RRN6, SCT1, PDR3, UTP20, HTB2, RER2, COQ1, GPI18, DSF2, MNN2, CPP1, KAP104, GAL1, FUR4, CHS3, CDS1, RKM3, RPL4A, YBR032W, HMT1,
FAT1, CST26, GIP1, RPS11B, PRP6, TRM7, NRG2, PFF1, SLM4, RPG1, TEC1, MIS1, AAC3, TOK1, DPB11, ARG3, TRL1, ICS3, NET1, UTP18, DLS1, LAS21, BNA3, BIT61, ZAP1,
IRC8, MTR4, TAD2, HCA4, NFT1, YKR104W, SDC25, CSH1, ADF1, ENA6, YER145C-A, YMR008C-A, YIL082W

RNA-seq analysis - WT vs TF Deletion (indirect evidence; Walvekar 2018, PMID 30354837). Strain CEN.PK. Condition: Grown in log phase, amplified according to conventional methods. Control is a deletion mutant for FHL1. Transcription factor gene deletion. Genes positively regulated (1825):
PBY1, VPS15, FES1, SND3, AIM3, CMD1, YSA1, LYS2, TKL2, MUD1, CBP6, MRPL36, TPS1, VMA2, ATG14, YBR137W, ATG42, IRA1, ADH5, MRPS9, RTC2, ARA1, ICS2, AMN1, CDC28,
SSE2, NPL4, UMP1, EHT1, FZO1, NTC20, AIM4, PGI1, BEM1, DER1, LDH1, FTH1, YBR209W, NGR1, SDS24, PDB1, ROT2, OM14, SWC5, ARC40, VHC1, VVS1, ARO4, RCF3, RIB5,
MIC12, SHM1, TSC10, MRPL37, SDH8, HSM3, UBX7, PPS1, DPB3, SAF1, YBR284W, HAB1, APE3, BSD2, CTP1, SUL1, PCA1, PHO89, PRD1, KAR4, PBN1, APA1, MGR1, PDI1, GLK1,
ATG22, GRX1, LSB5, STE50, HIS4, RNQ1, AGP1, NFS1, ILV6, RER1, YCP4, DFP3, RVS161, ADY2, ADP1, PGK1, POL4, CTO1, CWH43, HSP30, NPP1, RIM1, SYP1, BPH1, IMG1,
THR4, ATG15, CPR4, IMG2, ERS1, FUB1, PTC6, AHC2, TRX3, CSM1, ABP1, YCR090C, KIN82, CDC39, HMRA1, ADY3, GUD1, AIM6, GYP7, HBT1, FMP45, YDL218W, GDH2, PRR2, RTN2,
MRPL11, MGT1, YDL199C, GGC1, SEC31, SNF3, NUS1, PPH22, VMA1, MRX19, PCL9, DLD2, DLD1, UGX2, SFA1, CDC36, ENT1, DHH1, DMO2, ATG9, RPN5, YDL144C, CCT4, RPO21, ARF2,
RDI1, CDC53, VCX1, CDC48, HNT1, YDL124W, YFH1, CYK3, IWR1, TMA17, MSS2, QRI7, QRI1, DUN1, GET3, BUG1, RPN6, UBX3, ASM4, YDL086W, NDE2, SUB2, MDH3, YET3, BDF2,
PEX19, YDL057W, PSA1, MCH1, KNH1, STP4, NPC2, FAD1, PRP11, ARP2, MRX9, RTK1, DIA3, GPD1, GPM2, RPN4, TSC13, GRX6, APC11, RPT2, ATP16, NTH1, YRB1, MAF1, SNQ2,
MLG1, GCV1, ATG31, SES1, RAD28, MIX14, PST2, MRH1, ARO3, EHD3, HEM13, BAP3, HEM12, TPI1, DET1, PST1, EMC10, YOS9, UBC5, AIM7, RRG1, OCA6, DOS2, DOA4, PAA1,
TPS2, PPH3, SED1, TVP23, AFR1, UBC13, BMH2, TVP15, TMN2, ALT2, PDS1, MRX14, MRPL1, DPB4, KIN1, ECM18, ARO1, YDR133C, PEX7, KGD2, NUM1, CPR1, HOM2, NBP2, CWC15,
TAF10, CDC37, SEC7, HSP42, ARG82, NGG1, UBC1, SDH4, CSN9, SAS4, CDC1, SND1, CCT6, SLY1, MSS116, SPC19, RAV2, COQ4, TCP1, AHA1, SPR28, CRF1, HTB1, ADK1, SIR4,
IVY1, COX20, RTN1, LYS4, MRPL7, SEC26, TRS23, YDR248C, RMD5, CTA1, HSP78, YAP6, YDR262W, GLO2, YDR274C, TLD1, PHM6, MRX10, GCN2, MGP12, INM2, RTT103, SRP101, SSD1, DPL1,
MHR1, ATP5, CPR5, PFU1, PMT7, SUM1, PIB1, OMS1, YFT2, MRPL35, SKP1, PEX3, UBX5, SWR1, MSN5, MRPS28, YDR338C, YDR341C, SVF1, MRP1, CNL1, GGA1, YPR1, FRQ1, PHO92,
ATP17, ATO3, RVS167, RPT3, NCB2, HPT1, DYN2, SNX41, RPN9, BNA7, TIF35, CYM1, NPL3, PPZ2, APT2, SSN2, PPN1, NHX1, TOM1, MRPL28, TLG1, UGO1, SNF1, PHO8, KRE2,
VPS72, VPS60, IZH1, MZM1, RSM28, VPS3, LPP1, SPG3, PSP1, GMC1, SMT3, SDH7, EMI1, SLF1, FPR2, QCR7, CAB1, HSP31, SIT1, AVT2, PRB1, SDD1, VMA8, RML2, FRD1,
YEF1, RAD23, HYP2, SPF1, RIP1, UBC8, GLC3, GCN4, MIT1, VAB2, GIM4, WBP1, MNN1, NOP16, PMI40, FMP52, NTF2, YER010C, PRE1, HEM14, FAA2, GPA2, RPN3, CHO1, GAL83,
SMB1, CHZ1, YPT31, PHM8, MXR1, SAH1, ERG28, CAJ1, RSM18, HOM3, HMF1, CEM1, THO1, VHR2, ICL1, RNR1, VTC1, ALD5, YER079W, AIM9, SER3, YER084W, AIM10, TRP2, MET6,
PUP3, RAD51, SHC1, UBC6, AST2, SSA4, LSM4, AVT6, SCS2, YER121W, GLO3, DSE1, RSP5, VFA1, GLC7, GDI1, RTR1, COX15, MAG1, DDI1, SPI1, YER152C, YER158C, SPT2, RAD4,
PAB1, DNF1, RPH1, ADK2, TMT1, BMH1, PDA1, DMC1, FMP10, SNZ3, FMP32, OTU1, LAM5, FET5, ACT1, YPT1, TUB2, RPO41, AGX1, YFL019C, LPD1, HSP12, HXT10, BLM10, SEC4,
VTC2, LOC1, YPI1, RPN11, YFR006W, FAR7, UBP6, MIC19, CMK1, GSY1, IGD1, FAB1, CSS2, ECO1, QCR6, CDC26, RSC8, SAP155, ERJ5, IRC6, DUG1, MRX20, BNA6, KGD4, PRE4,
RPN12, RMR1, GUS1, ANK1, DOC1, MTO1, SEC15, EMC4, SHE10, VID30, NIF3, BOL2, MDM34, YPT32, MIG2, SIP2, SPT16, POX1, ARO8, EMP24, MDS3, COX13, COX4, YGL185C, STR3,
ATG1, YGL176C, BUD13, XRN1, YIP5, AMS1, PEX14, INO80, ARO2, HUL5, RSM23, CWC23, NAB2, GPG1, YGL118C, ARO5, SNF4, TAF6, YGL108C, MLC1, ARC1, VPS73, SEH1, USE1, TOS8,
VPS45, SPC105, NBP35, MMS2, GUP1, YGL081W, MPC1, KXD1, MNP1, SGF73, PKP2, OLE1, RPT6, ALG13, OCH1, PNC1, SCW11, TRP5, GET1, CKB1, JAC1, PDR1, SCL1, MPO1, LEU1,
PMC1, COG7, RPN14, TFG2, NMA2, MCY1, YGR017W, VMA7, YGR025W, ERV1, GSC2, TIM21, ORM1, MTE1, NQM1, RME1, YGR045C, TAM41, TFC4, UFD1, FMP48, MCO32, MUP1, SPR3, ERG25,
YGR067C, ROM1, MRPL25, PEX8, TWF1, TOM20, MRP13, PIL1, PDC6, CTT1, DBF2, MDR1, PCP1, GTF1, SRB5, CLD1, YGR111W, SHY1, SPT6, YGR122W, ASN2, YGR127W, SYF2, YGR130C, PHB1,
PRE9, VPS62, BTN2, SKN1, ECL1, GPC1, CCM1, CYS4, CHO2, GTR2, MRPS35, CLC1, PUS6, MSM1, CBP4, PBP1, RNR4, UBR1, PDX1, XKS1, YGR201C, MVB12, TRX2, RSM27, MRPL9,
PET54, AMA1, BNS1, PHB2, NAS6, PHO81, YHB1, MIC26, KEL2, PEX21, PFK1, MPC3, LSC2, BRF1, CPD1, SOL4, RIE1, PUP2, ENO1, COQ6, GND2, RAD2, BUD32, RTT102, RNH70,
CAB4, CWC22, YOR1, BGL2, ERV29, MAL11, DFP4, SBP1, GUT1, GOS1, ECM29, WSC4, RIM4, ETP1, YHL008C, MRP4, HSE1, OSH7, NEM1, GPA1, SOD2, TDA3, VPS29, YSC84, YSC83,
ARG4, RPN1, DAP2, YHI9, YHR033W, PUT2, RRF1, VMA10, COX6, CPR2, FYV4, VMA22, HTD2, QNS1, PPE1, PTC7, KSP1, RTC3, YNG2, HXT5, PAL2, KIC1, GRE3, TRR2, CDC12,
GGA2, CTM1, ERP5, UBA4, YHR112C, APE4, COX23, TOM71, LSM12, CIA2, ECM14, IGO2, SPL2, YHR138C, SPS100, YHR139C-A, YHR140W, DSE2, MRPL6, PEX28, SPO12, SPO16, PEX18, ATG7, ENO2,
OYE2, RGD3, SSP1, LNP1, NVJ1, AIM18, RPN10, SMN1, CSS1, SUC2, POT1, COA1, GUT2, VPR1, MCM10, ATG32, CCT2, TPM2, OM45, VHS2, KGD1, AYR1, HIS5, NUP159, SDP1,
HOS4, SEC24, PFK26, SLM1, XBP1, YIL100W, FMC1, FYV10, LYS12, RSM25, AVT7, AIM19, YIL086C, CAB2, VID28, YIL014C-A, TIR3, DOT5, FAA3, NAS2, EPS1, SGN1, IST3, EGH1, YIR016W,
MET28, SEC11, INA22, MND2, LYS1, IRC24, HYR1, GTT1, YJL218W, REE1, NCE101, PRP21, ACO2, ATG36, ATP12, ATG27, RFA3, CPS1, ERG20, TPK1, YJL163C, FMP33, FBP26, INO1, SNA3,
DAS1, SFH5, ROQ1, TIM17, GLG2, YJL132W, AIM23, MTC1, RPE1, PHO86, NCA3, CCT7, GSM1, MEF2, GSH1, PHS1, MRPL49, RNR2, APS3, BBC1, TPH3, CCT3, MAD3, VTC4, CCT8,
CYR1, COX16, OST1, PRE3, SUI2, MHO1, CAL4, TMA22, YJR015W, ILV3, TES1, MDE1, BNA1, RAV1, PET191, RAD26, VPS55, SSC1, ANB1, UTR1, ISY1, OSM1, CCT5, ARP3, NPA3,
OPI3, MOG1, CDC11, MIR1, AIM24, EAF6, ACF4, TMH11, EMC2, IME1, YJR096W, YUH1, VPS25, URA8, SOD1, ECM27, CPA2, YJR115W, STE24, ILM1, DMO1, ATP2, IBA57, ENT3, VPS70,
STR2, XPT1, MET5, HOM6, YJR142W, MGM101, BAT2, AAD10, SOR1, MCH2, JEN1, OXP1, YRA2, DOA1, UBA1, EMC3, ADD66, PEX1, YKT6, MIA40, MST1, SDS22, ACP1, CNB1, PXA2,
FAT3, ASH1, FAS1, NNK1, MRPL38, MRP49, MCD4, PIR3, YKL162C, ELF1, APE2, RSM22, GPM1, NNR2, MCR1, SDH1, AVT3, RPT1, MRP8, SDH3, TGL1, MRPL31, CMC1, OCT1, RCI50,
YPK1, SSH4, DGR2, SBA1, ABF1, YKL107W, GFA1, APE1, YPF1, CWP1, YJU3, MBR1, YKL091C, SRX1, MDH1, HOT13, PSG1, YKL069W, YNK1, YKL066W, YET1, FBA1, MPE1, TOA2, LPX2,
CSE4, PHD1, VPS24, NFU1, RGT1, TUL1, YKL031W, MAE1, GPX1, SKA1, SPT23, ATP7, PUT3, ARC19, CAP1, MRP17, DID4, VPS1, MRPL13, MEH1, FOX2, FPT1, YPT52, MIC60, YKR018C,
VPS51, ALY1, SPO14, DID2, SPC34, GAP1, PLN1, FMP46, GLG1, TFA2, PAM17, CCP1, GPT2, YKR070W, DRE2, AIM29, YKR075C, ECM4, DAD2, HBS1, SRL3, MLP1, PCK1, GEX2, YLL054C,
COF1, SDH2, VPS13, UBI4, GPI13, HSP104, SSA2, POM33, HIF1, KNS1, DPS1, BPT1, DNM1, YLR001C, SSL1, NSE1, BRE2, MEU1, UBR2, SNF7, AAT2, ADE16, YLR031W, RIC1, TRX1,
PDC1, MLO50, EMA19, NRS1, OSW2, FYV7, MEF1, FMP25, BOS1, SIC1, EMP46, CSF1, GAA1, ALT1, NYV1, HRT3, APC9, LCL2, YLR108C, AHP1, CFT2, TML25, SRN2, YLR126C, APC2,
USB1, CKI1, TIS11, SMD3, GID11, PCD1, ACS2, RNH203, ASP3-4, SHH4, SEC10, TAG1, IDP2, TFS1, MMR1, HCR1, UPS1, NCW2, NMT1, PBA1, YKE2, COQ9, QRI5, SEC13, PNP1,
ATG38, CPR6, COA4, MSC3, CCC1, CDC42, BNA5, LIP2, CSC1, RCK2, SSP120, SYM1, CQD2, NDL1, YLR257W, GSY2, HSP60, BOP2, SEC22, DCS1, CMG1, PIG1, MCM5, ECI1, CTS1,
GUF1, COQ11, SEC72, ATP14, YLR297W, YHC1, ECM38, EXG1, YLR302C, MET17, ACO1, CDC25, YLR311C, ATG39, PEX30, NUP2, VRP1, YLR345W, CIS1, DIC1, ORM2, NIT3, TAL1, ILV5, ATG33,
ADE13, STE11, RPS22B, SSQ1, ARC18, FBP1, CSR1, CTF3, REH1, ART10, BLS1, CTR3, URA4, RPN13, ATG17, SPP382, MAG2, ATG23, CNA1, CAR2, VMA6, HMG2, FMP27, YLR456W, YML131W,
MSC1, PGA3, PHO84, NDI1, NGL3, CTK3, COQ5, SEC65, TSL1, GIM5, PRE8, ALO1, TUB1, CFF1, CPR3, FPR3, TCB3, DAK1, POB3, ITT1, PIF1, CYB2, YML053C, AIM32, GSF2,
CAT2, SRC1, RAD52, RCF1, TSA1, TAF11, ERV25, SPT5, ERG6, YAP1, GLO1, YML003W, YPT7, MIX17, AIM34, MVP1, PLB2, PLB1, CLU1, ERG5, PEX9, FMS1, UBC7, MRPL3, CSI1,
YMR027W, TAP42, FAR8, RSF1, EIS1, MIH1, CCS1, SUB1, YET2, ARA2, CSM3, STB2, ARG7, UBX4, TVP18, ABF2, RCO1, PDS5, SEC14, ISF1, ADH3, PDL32, YTA12, YMR090W, AIP1,
CTF13, SNO1, SNZ1, MTG1, ATP25, YMR099C, MUB1, SRT1, PGM2, SPG4, ILV2, HFD1, MED11, YMR114C, MGR3, SHH3, ASI1, ADE17, DPI35, REC114, GID8, GAT2, RIM11, SIP5, LDO45,
LDO16, IMP1, YIM1, YMR155W, MRPS8, ATG16, CVM1, DDR48, ECM5, CTL1, YMR181C, RGM1, SSO2, ADD37, HSC82, MRPS17, SGS1, SPG5, MRPL24, YMR196W, VTI1, CLN1, ROT1, TOM40, PFK2,
YMR206W, GAS3, ORA1, COA6, FAA4, GAD1, GTO3, GFD1, ROY1, YMR262W, PPA2, PRP24, URA10, DSK2, PRM15, ATR2, YKU70, DSS1, ABZ2, GSR1, PRC1, LIP1, YME2, ADH2, UBP15,
GLC8, ELP6, PRE5, YMR315W, EGT2, FIG4, LEM3, ATP11, ZIM17, MCK1, MRPS18, BXI1, HCH1, ERG24, GOR1, ALP1, IST1, YIF1, SIP3, TEX1, MRPL17, RAD50, SUI1, ZWF1, LAP3,
YTP1, ATG4, ADE12, ALG9, IES2, RRG9, VID27, YNL208W, SPS19, NNR1, SLZ1, YNL195C, YNL194C, SRP1, NPR1, PBR1, RHO5, YNL179C, MDG1, APC1, FMP41, YGP1, ASI2, IGO1, CUZ1,
PGA2, ALF1, SRV2, FPR1, FYV6, TOM22, FAR11, MRP35, TOM70, MLS1, YNL115C, LEU4, MIC27, RAS2, PHO23, APP1, YPT53, YNL092W, NST1, SNN1, END3, SWS2, TPM1, LAT1, SUN4,
YDJ1, POR1, COX5A, LAP2, YNL040W, IDH1, NCE103, SAM50, PUB1, HEF3, SPO1, PYP1, IDP3, SIS1, MRP7, CIT1, ATO2, ATG3, CSE2, ACC1, ARE2, MRPL50, CPR8, ZNG1, ALG12,
SOL1, ARC35, MRPS12, PET494, LYS9, BRE5, YNR061C, YNR064C, CSS3, HPF1, GRE2, DCP1, PEX11, RIB4, YOL131W, VPS68, MDH2, SMF1, RRI2, MDY2, INO4, TPT1, IZH4, SDD3, COQ3,
MPD2, ADH1, PHM7, ATG34, ATG19, IRA2, DSC2, SDH5, RTG1, INP54, MET22, MAM3, GPD2, ARG1, YOL057W, PSH1, AIM39, GAL11, GSH2, PSK2, PEX15, PRE6, OPI10, MIM1, LAG2,
TLG2, HRD1, HTZ1, ALG6, SGT2, SLG1, RTS1, YOR015W, ERP4, YOR019W, HSP10, SFM1, AHC1, STI1, CIN5, SHE4, PEP12, CKB2, GLO4, CUE5, TMC1, VHS3, LPL1, CKA2, YOR062C,
MSA1, CDC21, UFE1, LPX1, TCB1, VPS21, PTC5, ECM3, KTR1, OST2, YOR111W, AZF1, CIM1, RPT5, RTC5, GCY1, PFY1, LEO1, UBP2, CAT5, IAH1, YOR131C, BAG7, IDH2, LSC1,
SPP2, MRPL23, ATG40, ISN1, NFI1, PUP1, YRR1, DDP1, GET4, SEY1, DCS2, ALE1, HEM15, MPC54, GAC1, DCI1, SER1, GSP2, YOR186W, TUF1, IES4, BFR1, AIM41, DSC3, HER1,
MCP1, WTM1, MGE1, ABP140, TUM1, OSW1, HNT3, RPT4, RPN8, DSE3, RBL2, FSF1, HEM4, RFM1, FSH3, HUA2, RDL1, RDL2, MPD1, YOR289W, MBF1, SFG1, PMT3, PRO2, PDR10,
VMA4, UBC11, TYE7, PYK2, MNE1, TFB6, MSC6, PRE10, SCP1, ALD4, PHR1, FDH1, ERR2, DIP5, FUM1, YPL261C, CUB1, HSP82, VMA11, FAS2, USV1, YPL229W, CHP1, GRE1, FMP40,
CBP3, PGC1, TPK2, YIG1, CSM4, OXR1, MIY2, NAB3, MF(ALPHA)1, UIP4, CTI6, PPQ1, CBC2, MRPL40, OYE3, DAP1, REV3, ATG29, MLH3, PET20, AIM44, PEP4, RRD2, PXA1, FRK1,
ISU1, ODC1, COX11, HHO1, RNY1, DBP1, YPL113C, CAR1, CQD1, DPC25, SSE1, ATG21, INA17, MGR2, PNG1, SSU1, GLR1, GRX5, LEE1, CAM1, PMA2, SRL4, PHO85, ERG10, CTF19,
IRC15, HST2, CIP1, MRPS16, RET3, NCR1, LSP1, CIT3, PDH1, AIM45, HAL1, ICL2, CMR3, YPR015C, ATP20, AGC1, SDD4, ATH1, GLN1, VMA13, ERV2, TIP41, ATG11, YPR053C, YMC1,
SPE3, LTP1, GRS2, MDM36, SRP54, ASR1, LEC1, MRPL51, PRE2, YTH1, RPN7, RGC1, YLH47, YPR127W, SPN1, MSS18, CTF4, LOA1, TAZ1, YPR148C, NCE102, GPH1, MMS1, RHO1, MRP2,
YPR172W, PRP4, AOS1, DPM1, GDB1, ATG13, MLC2, QCR2, AQY1, HPA2, GDH3, BDH2, GPB2, PEX22, ACS1, AIM2, BOL1, GCV3, CDC19, FUN19, SNC1, SAW1, CCR4, PSK1, TPD3,
FUN14, ERP1, RFA1, ADE1, SWH1, MIX23, SFT2, ECM21, ATP1, BNA4, MAP2, MRP21, TEL1, HOI1, ATG8, SSA3, UBP13, PRX1, KIP1, CMC2, SHP1, PTC3, SEC17, MOH1, RRT1,
EDE1, COR1, PRE7, MRPL16, YBL036C, RIB1, PET9, LSM2, PIM1, ECM15, UGA2, IPP1, GRX7, GAL7, POA1, SCO2, OLA1, ETR1, PDX3, CHS2, ATP3, ZTA1, REG2, RFS1, YBR053C,
YRO2, MRX18, MUM2, UBP14, YBR062C, TIP1, BAP2, TAT1, YBR071W, HSP26, RDH54, ECM8, ECM33, SPT7, UBC4, IST2, KHA1, SIP4, IML2, ARP4, SCP160, PRY1, PRY3, SMC3, YJL070C,
YJL068C, MPM1, MRPL8, IKS1, LOG1, PEP8, TDH1, UBX6, SDH9, MHP1, IRC18, SNX4, KAR2, BET4, MAD2, ECM19, YPL276W, LYS20, IMP21, LYS21, GIP2, MIP6, DPC13, MRA1, YJR107C-A

RNA-seq analysis - WT vs TF Deletion (indirect evidence; Walvekar 2018, PMID 30354837). Strain CEN.PK. Condition: Cells were grown in MM (0.17% yeast nitrogen base without amino acids, 0.5% ammonium sulfate, and 2% lactate) suplemmented with 2 mM methionine. Transcription factor gene deletion. Genes positively regulated (1825):
PBY1, VPS15, FES1, SND3, AIM3, CMD1, YSA1, LYS2, TKL2, MUD1, CBP6, MRPL36, TPS1, VMA2, ATG14, YBR137W, ATG42, IRA1, ADH5, MRPS9, RTC2, ARA1, ICS2, AMN1, CDC28,
SSE2, NPL4, UMP1, EHT1, FZO1, NTC20, AIM4, PGI1, BEM1, DER1, LDH1, FTH1, YBR209W, NGR1, SDS24, PDB1, ROT2, OM14, SWC5, ARC40, VHC1, VVS1, ARO4, RCF3, RIB5,
MIC12, SHM1, TSC10, MRPL37, SDH8, HSM3, UBX7, PPS1, DPB3, SAF1, YBR284W, HAB1, APE3, BSD2, CTP1, SUL1, PCA1, PHO89, PRD1, KAR4, PBN1, APA1, MGR1, PDI1, GLK1,
ATG22, GRX1, LSB5, STE50, HIS4, RNQ1, AGP1, NFS1, ILV6, RER1, YCP4, DFP3, RVS161, ADY2, ADP1, PGK1, POL4, CTO1, CWH43, HSP30, NPP1, RIM1, SYP1, BPH1, IMG1,
THR4, ATG15, CPR4, IMG2, ERS1, FUB1, PTC6, AHC2, TRX3, CSM1, ABP1, YCR090C, KIN82, CDC39, HMRA1, ADY3, GUD1, AIM6, GYP7, HBT1, FMP45, YDL218W, GDH2, PRR2, RTN2,
MRPL11, MGT1, YDL199C, GGC1, SEC31, SNF3, NUS1, PPH22, VMA1, MRX19, PCL9, DLD2, DLD1, UGX2, SFA1, CDC36, ENT1, DHH1, DMO2, ATG9, RPN5, YDL144C, CCT4, RPO21, ARF2,
RDI1, CDC53, VCX1, CDC48, HNT1, YDL124W, YFH1, CYK3, IWR1, TMA17, MSS2, QRI7, QRI1, DUN1, GET3, BUG1, RPN6, UBX3, ASM4, YDL086W, NDE2, SUB2, MDH3, YET3, BDF2,
PEX19, YDL057W, PSA1, MCH1, KNH1, STP4, NPC2, FAD1, PRP11, ARP2, MRX9, RTK1, DIA3, GPD1, GPM2, RPN4, TSC13, GRX6, APC11, RPT2, ATP16, NTH1, YRB1, MAF1, SNQ2,
MLG1, GCV1, ATG31, SES1, RAD28, MIX14, PST2, MRH1, ARO3, EHD3, HEM13, BAP3, HEM12, TPI1, DET1, PST1, EMC10, YOS9, UBC5, AIM7, RRG1, OCA6, DOS2, DOA4, PAA1,
TPS2, PPH3, SED1, TVP23, AFR1, UBC13, BMH2, TVP15, TMN2, ALT2, PDS1, MRX14, MRPL1, DPB4, KIN1, ECM18, ARO1, YDR133C, PEX7, KGD2, NUM1, CPR1, HOM2, NBP2, CWC15,
TAF10, CDC37, SEC7, HSP42, ARG82, NGG1, UBC1, SDH4, CSN9, SAS4, CDC1, SND1, CCT6, SLY1, MSS116, SPC19, RAV2, COQ4, TCP1, AHA1, SPR28, CRF1, HTB1, ADK1, SIR4,
IVY1, COX20, RTN1, LYS4, MRPL7, SEC26, TRS23, YDR248C, RMD5, CTA1, HSP78, YAP6, YDR262W, GLO2, YDR274C, TLD1, PHM6, MRX10, GCN2, MGP12, INM2, RTT103, SRP101, SSD1, DPL1,
MHR1, ATP5, CPR5, PFU1, PMT7, SUM1, PIB1, OMS1, YFT2, MRPL35, SKP1, PEX3, UBX5, SWR1, MSN5, MRPS28, YDR338C, YDR341C, SVF1, MRP1, CNL1, GGA1, YPR1, FRQ1, PHO92,
ATP17, ATO3, RVS167, RPT3, NCB2, HPT1, DYN2, SNX41, RPN9, BNA7, TIF35, CYM1, NPL3, PPZ2, APT2, SSN2, PPN1, NHX1, TOM1, MRPL28, TLG1, UGO1, SNF1, PHO8, KRE2,
VPS72, VPS60, IZH1, MZM1, RSM28, VPS3, LPP1, SPG3, PSP1, GMC1, SMT3, SDH7, EMI1, SLF1, FPR2, QCR7, CAB1, HSP31, SIT1, AVT2, PRB1, SDD1, VMA8, RML2, FRD1,
YEF1, RAD23, HYP2, SPF1, RIP1, UBC8, GLC3, GCN4, MIT1, VAB2, GIM4, WBP1, MNN1, NOP16, PMI40, FMP52, NTF2, YER010C, PRE1, HEM14, FAA2, GPA2, RPN3, CHO1, GAL83,
SMB1, CHZ1, YPT31, PHM8, MXR1, SAH1, ERG28, CAJ1, RSM18, HOM3, HMF1, CEM1, THO1, VHR2, ICL1, RNR1, VTC1, ALD5, YER079W, AIM9, SER3, YER084W, AIM10, TRP2, MET6,
PUP3, RAD51, SHC1, UBC6, AST2, SSA4, LSM4, AVT6, SCS2, YER121W, GLO3, DSE1, RSP5, VFA1, GLC7, GDI1, RTR1, COX15, MAG1, DDI1, SPI1, YER152C, YER158C, SPT2, RAD4,
PAB1, DNF1, RPH1, ADK2, TMT1, BMH1, PDA1, DMC1, FMP10, SNZ3, FMP32, OTU1, LAM5, FET5, ACT1, YPT1, TUB2, RPO41, AGX1, YFL019C, LPD1, HSP12, HXT10, BLM10, SEC4,

Systematic name: YEL009C
Product: amino acid starvation-responsive transcription factor GCN4
